MNXR137510: Fatty-Acid-Ligase-AMP--mycolic-acid

Reaction: keto-meroacid-3-AMP (MNXM12031) + ACP (MNXM740696) = AMP (MNXM728294) + keto-meroacid-3-ACP (MNXM8813)
Not balanced or not checked.

The same reaction in each source database:
- ModelSEED rxn13467 (Fatty-Acid-Ligase-AMP--mycolic-acid; FAMPL5): AMP + 2 H+ + keto-meroacid-3-ACP = ACP + keto-meroacid-3-AMP
